AB modulation of PKA/CREB pathway: a working hypothesis
Amyloid β-peptide inhibition of the PKA/CREB pathway and long-term potentiation: Reversibility by drugs that enhance cAMP signaling. Ottavio V. Vitolo, et al. Proc Natl Acad Sci U S A. 2002 Oct 1;99(20):13217-13221. PMC130613, F5

Aβ modulation of PKA/CREB pathway: a working hypothesis. (A) After binding with a putative membrane receptor Aβ inhibits adenylate cyclase (AC), leading to lower cAMP levels {1}, which shifts the equilibrium in the PKA complex toward the inactive tetramer {2}. As a consequence, the transcription factor CREB cannot be phosphorylated {3} and initiate transcription. Later, the lower cAMP levels lead to a decrease in proteosomal degradation of the RIIα subunit (R) {4}, resulting in its accumulation and a further shift of equilibrium toward the tetramer. (B) Rolipram and forskolin act to increase the intracellular levels of cAMP either decreasing its degradation by the phosphodiesterase PDE4 (rolipram) or increasing its synthesis by adenylate cyclase (forskolin) {1}. The increased cAMP levels can counteract Aβ effects on PKA. Four cAMP molecules cooperatively bind to one RIIα molecule, inducing a conformational change and reducing its affinity for the catalytic subunit (C) {2}. The freed catalytic subunit is activated and can phosphorylate CREB at Ser-133 {3}. The accumulation of cAMP could also drive the degradation of RIIα restoring the residual function of the proteasome (Pr) {4}, further shifting PKA to the active state. P, phosphoric group.
